Organism: Thermus thermophilus (strain ATCC 27634 / DSM 579 / HB8)

Sub-pathway: (S)-dihydroorotate from bicarbonate
Step 1 of 3: Carbamoyl phosphate synthase small chain, gene carA (TTHA0280), UniProt Q5SLL3, EC 6.3.5.5
  hydrogencarbonate + L-glutamine + 2 ATP + H2O = carbamoyl phosphate + L-glutamate + 2 ADP + phosphate + 2 H(+) [RHEA:18633]
  L-glutamine + H2O = L-glutamate + NH4(+) [RHEA:15889]
  Function: Small subunit of the glutamine-dependent carbamoyl phosphate synthetase (CPSase). CPSase catalyzes the formation of carbamoyl phosphate from the ammonia moiety of glutamine, carbonate, and phosphate donated by ATP, constituting the first step of 2 biosynthetic pathways, one leading to arginine and/or urea and the other to pyrimidine nucleotides. The small subunit (glutamine amidotransferase) binds and cleaves glutamine to supply the large subunit with the substrate ammonia.
  Evidence for the pathway: by sequence model
Step 1 of 3: Carbamoyl phosphate synthase large chain, gene carB (TTHA0612), UniProt Q5SKN1, EC 6.3.4.16, 6.3.5.5
  hydrogencarbonate + L-glutamine + 2 ATP + H2O = carbamoyl phosphate + L-glutamate + 2 ADP + phosphate + 2 H(+) [RHEA:18633]
  hydrogencarbonate + NH4(+) + 2 ATP = carbamoyl phosphate + 2 ADP + phosphate + 2 H(+) [RHEA:18029]
  Cofactors: Mg(2+), Mn(2+)
  Evidence for the pathway: by sequence model
Step 2 of 3: Aspartate carbamoyltransferase catalytic subunit, gene pyrB (TTHA0782), UniProt Q5SK66, EC 2.1.3.2
  carbamoyl phosphate + L-aspartate = N-carbamoyl-L-aspartate + phosphate + H(+) [RHEA:20013]
  Evidence for the pathway: by sequence model
Step 3 of 3: Dihydroorotase, gene pyrC (TTHA0781), UniProt Q5SK67, EC 3.5.2.3
  (S)-dihydroorotate + H2O = N-carbamoyl-L-aspartate + H(+) [RHEA:24296]
  Cofactors: Zn(2+)
  Function: Catalyzes the reversible cyclization of carbamoyl aspartate to dihydroorotate.
  Evidence for the pathway: by sequence model

Sub-pathway: orotate from (S)-dihydroorotate (quinone route)
Step 1 of 1: Dihydroorotate dehydrogenase (quinone), gene pyrD (TTHA0779), UniProt Q5SK69, EC 1.3.5.2
  (S)-dihydroorotate + a quinone = orotate + a quinol [RHEA:30187]
  Cofactors: FMN
  Location: Cell membrane; Peripheral membrane protein
  Function: Catalyzes the conversion of dihydroorotate to orotate with quinone as electron acceptor.
  Evidence for the pathway: by sequence model

Sub-pathway: UMP from orotate
Step 1 of 2: Orotate phosphoribosyltransferase, gene pyrE (TTHA1742), UniProt Q5SHI8, EC 2.4.2.10
  orotidine 5'-phosphate + diphosphate = orotate + 5-phospho-alpha-D-ribose 1-diphosphate [RHEA:10380]
  Cofactors: Mg(2+)
  Evidence for the pathway: by sequence model

Pathway: UMP biosynthesis via de novo pathway (pyrimidine metabolism) in Thermus thermophilus (strain ATCC 27634 / DSM 579 / HB8).
